Slc39a3 (MGI:MGI:2147269)
GO-CAM causal activity model. Organism: Mus musculus.

Annotated activities:
- Slc39a3 acts causally upstream of or within cell morphogenesis [mutant phenotype: PMID 16652366]
- Slc39a3 acts causally upstream of or within limb development [genetic interaction: PMID 16652366]
- Slc39a3 acts causally upstream of or within zinc ion transport [direct assay: PMID 14525987]
- Slc39a3 acts causally upstream of or within embryonic cranial skeleton morphogenesis [genetic interaction: PMID 16652366]
- Slc39a3 acts causally upstream of or within T cell homeostasis [mutant phenotype: PMID 16652366]
- Slc39a3 acts causally upstream of or within in utero embryonic development [genetic interaction: PMID 16652366]
- Slc39a3 has zinc ion transmembrane transporter activity [direct assay: PMID 14525987]